MNXR177893: RXN4FS-4.c

Reaction: CDP-N,N-dimethylethanolamine + DIACYLGLYCEROL = CMP + H(+) + a 1,2-diacyl-sn-glycero-3-phospho-N,N-dimethylethanolamine
Mass and charge balanced.
EC numbers: 2.7.8.-

The same reaction in each source database:
- ModelSEED rxn26773 (RXN4FS-4.c): CDP-N-dimethylethanolamine + DIACYLGLYCEROL = CMP + H+ + CPD-160
